Enzyme: PPM1B
Organism: Homo sapiens
Modification: dephosphorylation
Protein name: Protein phosphatase 1B

Substrates and sites (the sources may list a subunit or partner of the modifying enzyme):
1. CDK2: Thr160 [DEPOD; PMID 10934208]
2. CDK6: Thr177 [DEPOD; PMID 10934208]
3. CDK9: Thr186 [DEPOD, SIGNOR; PMID 18829461]
4. CETN1: Thr138 [DEPOD]
5. DYRK1A: Ser258 [SIGNOR; PMID 33380426]
6. IKBKB: Ser177 [DEPOD, HPRD, SIGNOR; PMID 14585847, 18930133]; Ser181 [DEPOD, HPRD, SIGNOR; PMID 14585847, 18930133]
7. MAP3K7: Ser192 [DEPOD; PMID 11104763]
8. MSN: Thr558 [DEPOD; PMID 10480873]